Regulation of the cell cycle
Protein arginine methylation: an emerging regulator of the cell cycle. Anita E. Raposo, et al. Cell Div. 2018;13:3. PMC5859524, F1

Overview of the regulation of the cell cycle. The cell cycle is depicted as a circle where each black arrow represents one phase of the cell cycle. Cells enter the cell cycle into the G1 phase, which is followed by the S phase, G2 phase and then mitosis (M). The cell cycle is regulated by CDKs (purple), their regulatory subunit cyclins (pink), CDK inhibitors such as p21 (light blue), and other regulatory kinases, such as the checkpoint kinases 1 and 2 (Chk1 and Chk2; yellow). The orange lines at the end of G1, G2 and during mitosis indicate cell cycle checkpoints where the cell is monitored for defects during replication and can respond by the p53 (green) pathway or the ATM/R (red) pathway, among others. Yellow circles with “M” indicate proteins known to be methylated on arginine residues and the dark blue circles with “P” indicate phosphorylation of pRB

Automatic matches of the figure's words to Homo sapiens gene names (unchecked): ATR, ATM, CDC25C, BAX, CDC25A
